EC 3.4.11.1: leucyl aminopeptidase (BRENDA) (part 19 of 19)
Reaction: release of an N-terminal amino acid, Xaa-/-Yaa-, in which Xaa is preferably Leu, but may be other amino acids including Pro although not Arg or Lys, and Yaa may be Pro. Amino acid amides and methyl esters are also readily hydrolysed, but rates on arylamides are exceedingly low

Names used (continued):
- LAP; further papers [Song 2008, Lutfullah 2009, Huang 2009, Maric 2009, Vujcic 2010, Hatta 2009, Rinaldi 2009, Jia 2010, Lee 2010, Hatta 2010, Jia 2009, Modak 2013, Liew 2013, Carroll 2012, Zhang 2018a, Zhao 2018, Zhang 2018b, Wu 2018]
- LAP (enzyme also possesses cysteinylglycinase activity); Staphylococcus aureus [Carroll 2013]
- LAP yspII; Schizosaccharomyces pombe [Herrera-Camacho 2007]
- LAP-A; Solanum lycopersicum, Solanum tuberosum, Leishmania major, Trypanosoma brucei brucei, Trypanosoma cruzi marinkellei [Gu 2000, Gu 2002, Walling 2004, Duprez 2014, Timm 2017]
- LAP-A (stress-induced acidic LAPs, LAP-A exhibits chaperone activity); Solanum lycopersicum [Scranton 2012]
- LAP-N (neutral LAP, LAP-N exhibtis chaperone activity); Solanum lycopersicum [Scranton 2012]
- LAP1; Aspergillus sojae, Trypanosoma brucei brucei [Huang 2015, Pena-Diaz 2017]
- LAP2; Clonorchis sinensis [Deng 2012]
- lap3; Homo sapiens [Wu 2019, Fang 2019]
- LapA; Solanum lycopersicum [Fowler 2009]
- LAPc; Bos taurus [Albrecht 2006]
- LeuAP; Mus musculus [Witek 2007]
- leucinamide aminopeptidase; Homo sapiens [Hattori 2000]
- leucinaminopeptidase; Homo sapiens [Hattori 2000]
- leucine amino peptidase; Dicentrarchus labrax [Tibaldi 2006]
- leucine aminopeptidase; Bos taurus, Crassostrea gigas, Aquifex aeolicus, Escherichia coli, Sus scrofa, Solanum lycopersicum, Homo sapiens, Streptomyces hygroscopicus, Sparus aurata, Setaria cervi, Schistosoma mansoni, Schistosoma japonicum, Siganus fuscescens, Nerium oleander, Pediculus humanus corporis, Hordeum vulgare, Geobacillus kaustophilus, Pagrus major, Paragonimus westermani, Toxoplasma gondii, Haemaphysalis longicornis, Babesia gibsoni, Aspergillus oryzae, Actinidia deliciosa, Lactococcus lactis subsp. lactis, Eisenia fetida, Staphylococcus aureus, Burkholderia pseudomallei, Fasciola gigantica, Clonorchis sinensis, Thermotoga maritima, Aspergillus sojae, Danio rerio, Pseudoalteromonas telluritireducens, Taenia pisiformis, Echinococcus granulosus, Bacillus subtilis, Leishmania major, Trypanosoma brucei brucei, Trypanosoma cruzi marinkellei, Telchin licus licus, Rattus norvegicus [Ogata 1996, Erhardt 2002, Donald 2003, Khan 2000, Gu 2000, Gu 2002, Hattori 2000, Karadzic 2002, Grembecka 2003, Mitsui 2004, Dopido 2004, Pokharel 2006, Straeter 2004a, McCarthy 2004, Shibata 2005, Erhardt 2005, Abouel-Nour 2005, Syros 2005, Ochanda 2000, Ogiwara 2005, Chi 2008, Wu 2008, Song 2008, Huang 2009, Laslo 2009]
- leucine aminopeptidase; further papers [Rinaldi 2009, Jia 2010, Hatta 2010, Jia 2009, Fowler 2009, Yoon 2011, Matsushita-Morita 2011, Premarathne 2010, Ye 2011, Chen 2011, Duprez 2014, Carroll 2013, Liew 2013, Changklungmoa 2012, Kang 2012, Ratnayake 2003, Huang 2015, Park 2014, Zhang 2018a, Zhang 2018b, Wu 2018, Xi 2015, Timm 2017, Pena-Diaz 2017, Valencia 2014]
- leucine aminopeptidase; further papers [Shevchenko 2016]
- leucine aminopeptidase (extracellular); Aspergillus oryzae [Lin 2010]
- leucine aminopeptidase 1; Trypanosoma brucei brucei [Pena-Diaz 2017]
- leucine aminopeptidase 2; Clonorchis sinensis [Deng 2012]
- leucine aminopeptidase 3; Homo sapiens [Wu 2019, Fang 2019]
- leucine aminopeptidase A; Solanum lycopersicum [Fowler 2009]
- leucine aminopeptidase LAP-N; Solanum lycopersicum [Boulila-Zoghlami 2011]
- leucine aminopeptidase N; Gadus morhua, Hippoglossus hippoglossus, Sus scrofa [Kvale 2007, Jung 2006]
- leucine aminopeptidase,; Haemaphysalis longicornis [Hatta 2009]
- leucine aminopeptidase-A; Solanum lycopersicum [Boulila-Zoghlami 2011]
- Leucyl aminopeptidase; Helicobacter pylori [Modak 2013]
- leucyl aminopeptidase (animal); Homo sapiens, Sus scrofa, Bos taurus [Straeter 2004b]
- leucyl aminopeptidase (plant); Phaseolus vulgaris, Hordeum vulgare, Spinacia oleracea, Solanum tuberosum, Arabidopsis thaliana, Solanum lycopersicum, Brassica sp. [Walling 2004]
- leucyl aminopeptidase yspII; Schizosaccharomyces pombe [Herrera-Camacho 2007]
- leucyl peptidase; Homo sapiens [Hattori 2000]
- leucylaminopeptidase; Drosophila melanogaster [Laurinyecz 2019]
- leucylpeptidase; Hordeum vulgare, Spinacia oleracea, Brassica sp. [Walling 2004]
- LmLAP-A; Leishmania major [Timm 2017]
- M17 family leucyl aminopeptidase metalloprotease; Trypanosoma brucei brucei [Pena-Diaz 2017]
- M17 LAP; Plasmodium vivax [Rout 2016]
- M17 leucine amino peptidase; Plasmodium vivax [Rout 2016]
- M17 leucine aminopeptidase; Plasmodium falciparum, Plasmodium vivax, Cryptosporidium parvum, Fasciola hepatica, Acanthamoeba castellanii [Maric 2009, Lee 2010, Kang 2011, Maggioli 2011, Lee 2015]
- M17 leucyl aminopeptidase; Babesia gibsoni [Jia 2009]
- M42 aminopeptidase; Desulfurococcus amylolyticus [Slutskaya 2012]
- major leucyl aminopeptidase (metalloaminopeptidase); Trypanosoma cruzi [Cadavid-Restrepo 2011]
- PA2939; Pseudomonas aeruginosa [Zhao 2018]
- PaAP; Pseudomonas aeruginosa [Cahan 2001, Zhao 2018]
- PepA; Vibrio cholerae, Burkholderia pseudomallei, Escherichia coli [Lutfullah 2009, Liew 2013, Nguyen Le Minh 2016]
- PepA peptidase A; Escherichia coli [Gu 2000]
- PepB; Salmonella enterica [Mathew 2000]
- peptidase B; Salmonella enterica [Mathew 2000]
- peptidase II; Hordeum vulgare [Walling 2004]
- peptidase S; Homo sapiens [Hattori 2000]
- pepZ; Staphylococcus aureus [Carroll 2013, Carroll 2012]
- PfLAP; Plasmodium falciparum [Stack 2007, Skinner-Adams 2007]
- PH1527; Pyrococcus horikoshii [Dura 2005]
- PhTET2; Pyrococcus horikoshii [Dura 2005]
- PILS-AP; Homo sapiens [Hattori 2004]
- PILSAP; Mus musculus [Yamazaki 2004, Abe 2006, Suzuki 2007]
- Placental leucine aminopeptidase; Homo sapiens [Kawai 2009, Georgiadou 2010]
- PLAP; Homo sapiens [Kawai 2009]
- PtLAP; Pseudoalteromonas telluritireducens [Zhang 2018a]
- puromycin insensitive leucyl-specific aminopeptidase; Mus musculus [Abe 2006, Suzuki 2007]
- puromycin-insensitive leucine specific aminopeptidase; Homo sapiens [Hattori 2004]
- puromycin-insensitive leucyl-specific aminopeptidase; Mus musculus [Yamazaki 2004]
- PVX_118180; Plasmodium vivax [Rout 2016]
- rLAP; Vibrio proteolyticus [Hernandez-Moreno 2015]
- rMHJ_0461; Mycoplasma hyopneumoniae [Jarocki 2015]
- S-Lap1; Drosophila melanogaster [Laurinyecz 2019]
- S-Lap2; Drosophila melanogaster [Laurinyecz 2019]
- S-Lap3; Drosophila melanogaster [Laurinyecz 2019]
- S-Lap4; Drosophila melanogaster [Laurinyecz 2019]
- S-Lap5; Drosophila melanogaster [Laurinyecz 2019]
- S-Lap6; Drosophila melanogaster [Laurinyecz 2019]
- S-Lap7; Drosophila melanogaster [Laurinyecz 2019]
- S-Lap8; Drosophila melanogaster [Laurinyecz 2019]
- SmLAP1; Schistosoma mansoni [Maggioli 2018]
- SmLAP2; Schistosoma mansoni [Maggioli 2018]
- Smp_03000; Schistosoma mansoni [Maggioli 2018]
- Smp_083870; Schistosoma mansoni [Maggioli 2018]
- sperm-leucylaminopeptidase; Drosophila melanogaster [Laurinyecz 2019]
- TbLAP-A; Trypanosoma brucei brucei [Timm 2017]
- TbLAP1; Trypanosoma brucei brucei [Pena-Diaz 2017]
- TcLAP-A; Trypanosoma cruzi marinkellei [Timm 2017]
- TM0042; Thermotoga maritima [Ratnayake 2003]
- TpLAP; Taenia pisiformis [Zhang 2018b]
- XoLAP; Xanthomonas oryzae [Kim 2013]

Organism:
- Euphorbiaceae [Lynn 1987]
- hog; Sus scrofa [Taylor 1984]

References:
[Ogata 1996] Ogata, K.; Ohno, R.; Morioka, S.; Terao, K. Further study on association of 5SrRNA-L5 protein complex and methionyl-tRNA to methionyl-tRNA synthetase in the macromolecular aminoacyl-tRNA synthetase complex (1996), J. Biochem., 120, 869-880.
[Lynn 1987] Lynn, K.R.; Clevette-Radfort, N.A. Biochemical properties of latices from the euphorbiaceae (1987), Phytochemistry, 26, 939-944.
[Taylor 1984] Taylor, A.; Volz, K.W.; Lipscomb, W.N.; Takemoto, L.J. Leucine aminopeptidase from bovine lens and hog kidney (1984), J. Biol. Chem., 259, 14757-14761.
[Mathew 2000] Mathew, Z.; Knox, T.M.; Miller, C.G. Salmonella enterica serovar Typhimurium peptidase B is a leucyl aminopeptidase with specificity for acidic amino acids (2000), J. Bacteriol., 182, 3383-3393.
[Erhardt 2002] Erhardt, S.; Weston, J. Development of a working model of the active site in bovine lens leucine aminopeptidase: a density functional investigation (2002), ChemBioChem, 3, 101-104.
[Donald 2003] Donald, K.M.; Day, A.J.; Smerdon, G.R.; Cross, L.J.; Hawkins, A.J.S. Quantification of gene transcription and enzyme activity for functionally important proteolytic enzymes during early development in the Pacific oyster Crassostrea gigas (2003), Comp. Biochem. Physiol. B, 136, 383-392.
[Khan 2000] Khan, A.R.; Nirasawa, S.; Kaneko, S.; Shimonishi, T.; Hyashi, K. Characterization of a solvent resistant and thermostable aminopeptidase from the hyperthermophilic bacterium, Aquifex aeolicus (2000), Enzyme Microb. Technol., 27, 83-88.
[Gu 2000] Gu, Y.Q.; Walling, L.L. Specificity of the wound-induced leucine aminopeptidase (LAP-A) of tomato. Activity on dipeptide and tripeptide substrates (2000), Eur. J. Biochem., 267, 1178-1187.
[Gu 2002] Gu, Y.Q.; Walling, L.L. Identification of residues critical for activity of the wound-induced leucine aminopeptidase (LAP-A) of tomato (2002), Eur. J. Biochem., 269, 1630-1640.
[Hattori 2000] Hattori, A.; Kitatani, K.; Matsumoto, H.; Miyazawa, S.; Rogi, T.; Tsuruoka, N.; Mizutani, S.; Natori, Y.; Tsujimoto, M. Characterization of recombinant human adipocyte-derived leucine aminopeptidase expressed in chinese hamster ovary cells (2000), J. Biochem., 128, 755-762.
[Karadzic 2002] Karadzic, I.; Izrael, L.; Gojgic-Cvijovic, G.; Vujcic, Z. Leucine aminopeptidase from Streptomyces hygroscopicus is controlled by a low molecular weight inhibitor (2002), J. Biosci. Bioeng., 94, 309-314.
[Grembecka 2003] Grembecka, J.; Mucha, A.; Cierpicki, T.; Kafarski, P. The most potent organophosphorus inhibitors of leucine aminopeptidase. Structure-based design, chemistry, and activity (2003), J. Med. Chem., 46, 2641-2655.
[Mitsui 2004] Mitsui, T.; Nomura, S.; Itakura, A.; Mizutani, S. Role of aminopeptidases in the blood pressure regulation (2004), Biol. Pharm. Bull., 27, 768-771.
[Hattori 2004] Hattori, A.; Tsujimoto, M. Processing of antigenic peptides by aminopeptidases (2004), Biol. Pharm. Bull., 27, 777-780.
[Yamazaki 2004] Yamazaki, T.; Akada, T.; Niizeki, O.; Suzuki, T.; Miyashita, H.; Sato, Y. Puromycin-insensitive leucyl-specific aminopeptidase (PILSAP) binds and catalyzes PDK1, allowing VEGF-stimulated activation of S6K for endothelial cell proliferation and angiogenesis (2004), Blood, 104, 2345-2352.
[Dopido 2004] Dopido, R.; Rodriguez, C.; Gomez, T.; Acosta, N.G.; Diaz, M. Isolation and characterization of enterocytes along the intestinal tract of the gilthead seabream (Sparus aurata L.) (2004), Comp. Biochem. Physiol. A, 139, 21-31.
[Pokharel 2006] Pokharel, D.R.; Rai, R.; Kumar, P.; Chaturvedi, C.M.; Rathaur, S. Tissue localization of collagenase and leucine aminopeptidase in the bovine filarial parasite Setaria cervi (2006), Filaria J., 5, DOI:10.1186/1475-2883-5-7.
[Straeter 2004a] Straeter, N.; Lipscomb, W.N. Leucine aminopeptidase (2004), Handbook of Metalloproteins (Messerschmidt, A. ; Huber R. Wieghardt, K. ; Poulos, T. , eds. ) Wiley, 3, 199-207.
[Straeter 2004b] Straeter, N.; Lipscomb, W.N. Leucyl aminopeptidase (animal) (2004), Handbook of Proteolytic Enzymes (2nd Edition), 1, 896-901.
[Walling 2004] Walling, L.L. Leucyl aminopeptidase (plant) (2004), Handbook of Proteolytic Enzymes (2nd Edition), 1, 901-905.
[McCarthy 2004] McCarthy, E.; Stack, C.; Donnelly, S.M.; Doyle, S.; Mann, V.H.; Brindley, P.J.; Stewart, M.; Day, T.A.; Maule, A.G.; Dalton, J.P. Leucine aminopeptidase of the human blood flukes, Schistosoma mansoni and Schistosoma japonicum (2004), Int. J. Parasitol., 34, 703-714.
[Shibata 2005] Shibata, T.; Motomura, J.; Yamaguchi, K.; Kiriyama, T.; Fujii, A.; Hama, Y.; Nakamura, T. Distribution of digestive enzymes in the rabbitfish Siganus fuscescens (2005), ITE Lett. Batteries New Technol. Med., 6, 368-371.
[Erhardt 2005] Erhardt, S.; Jaime, E.; Weston, J. A water sluice is generated in the active site of bovine lens leucine aminopeptidase (2005), J. Am. Chem. Soc., 127, 3654-3655.
[Cahan 2001] Cahan, R.; Axelrad, I.; Safrin, M.; Ohmann, D.E.; Kessler, E. A secreted aminopeptidase of Pseudomonas aeruginosa (2001), J. Biol. Chem., 276, 43645-43652.
[Abouel-Nour 2005] Abouel-Nour, M.F.; Lotfy, M.; El-Kady, I.; El-Shahat, M.; Doughty, B.L. Localization of leucine aminopeptidase in the Schistosoma mansoni eggs and in liver tissue from infected mice (2005), J. Egypt. Soc. Parasitol., 35, 147-156.
[Syros 2005] Syros, T.; Yupsanis, T.; Petkou, D.; Economou, A.S. Protein, leucine aminopeptidase, esterase, acid phosphatase and photosynthetic responses of oleander (Nerium oleander L.) during cold acclimation and freezing treatments (2005), J. Plant Physiol., 162, 886-894.
[Ochanda 2000] Ochanda, J.O.; Oduor, E.A.C.; Galun, R.; Imbuga, M.O.; Mumcuoglu, K.Y. Partial purification of the aminopeptidase from the midgut of the human body louse, Pediculus humanus humanus (2000), Physiol. Entomol., 25, 242-246.
[Ogiwara 2005] Ogiwara, N.; Amano, T.; Satoh, M.; Shioi, Y. Leucine aminopeptidase from etiolated barley seedlings: characterization and partial purification of isoforms (2005), Plant Sci., 168, 575-581.
[Witek 2007] Witek, B.; Ochwanowska, E.; Baranowska, D.; Kolataj, A. The effect of selection for body weight on the activity of lysosomal enzymes in the liver and kidney of mice (2007), Anim. Sci. Pap. Rep., 25, 119-125.
[Tibaldi 2006] Tibaldi, E.; Hakim, Y.; Uni, Z.; Tulli, F.; de Francesco, M.; Luzzana, U.; Harpaz, S. Effects of the partial substitution of dietary fish meal by differently processed soybean meals on growth performance, nutrient digestibility and activity of intestinal brush border enzymes in the European sea bass (Dicentrarchus labrax) (2006), Aquaculture, 261, 182-193.
[Kvale 2007] Kvale, A.; Mangor-Jensen, A.; Moren, M.; Espe, M.; Hamre, K. Development and characterisation of some intestinal enzymes in Atlantic cod (Gadus morhua L.) and Atlantic halibut (Hippoglossus hippoglossus L.) larvae (2007), Aquaculture, 264, 457-468.
[Albrecht 2006] Albrecht, S.; Defoin, A.; Salomon, E.; Tarnus, C.; Wetterholm, A.; Haeggstroem, J.Z. Synthesis and structure activity relationships of novel non-peptidic metallo-aminopeptidase inhibitors (2006), Bioorg. Med. Chem., 14, 7241-7257.
[Herrera-Camacho 2007] Herrera-Camacho, I.; Rosas-Murrieta, N.H.; Rojo-Dominguez, A.; Millan, L.; Reyes-Leyva, J.; Santos-Lopez, G.; Suarez-Rendueles, P. Biochemical characterization and structural prediction of a novel cytosolic leucyl aminopeptidase of the M17 family from Schizosaccharomyces pombe (2007), FEBS J., 274, 6228-6240.
[Abe 2006] Abe, M.; Sato, Y. Puromycin insensitive leucyl-specific aminopeptidase (PILSAP) is required for the development of vascular as well as hematopoietic system in embryoid bodies (2006), Genes Cells, 11, 719-729.
[Stack 2007] Stack, C.M.; Lowther, J.; Cunningham, E.; Donnelly, S.; Gardiner, D.L.; Trenholme, K.R.; Skinner-Adams, T.S.; Teuscher, F.; Grembecka, J.; Mucha, A.; Kafarski, P.; Lua, L.; Bell, A.; Dalton, J.P. Characterization of the Plasmodium falciparum M17 leucyl aminopeptidase. A protease involved in amino acid regulation with potential for antimalarial drug development (2007), J. Biol. Chem., 282, 2069-2080.
[Suzuki 2007] Suzuki, T.; Abe, M.; Miyashita, H.; Kobayashi, T.; Sato, Y. Puromycin insensitive leucyl-specific aminopeptidase (PILSAP) affects RhoA activation in endothelial cells (2007), J. Cell. Physiol., 211, 708-715.
[Skinner-Adams 2007] Skinner-Adams, T.S.; Lowther, J.; Teuscher, F.; Stack, C.M.; Grembecka, J.; Mucha, A.; Kafarski, P.; Trenholme, K.R.; Dalton, J.P.; Gardiner, D.L. Identification of phosphinate dipeptide analog inhibitors directed against the Plasmodium falciparum M17 leucine aminopeptidase as lead antimalarial compounds (2007), J. Med. Chem., 50, 6024-6031.
[Jung 2006] Jung, K.; Ahn, K.; Chae, C. Decreased activity of brush border membrane-bound digestive enzymes in small intestines from pigs experimentally infected with porcine epidemic diarrhea virus (2006), Res. Vet. Sci., 81, 310-315.
[Kawai 2009] Kawai, M.; Araragi, K.; Shimizu, Y.; Hara, Y. Identification of placental leucine aminopeptidase and triton-slowed aminopeptidase N in serum of pregnant women (2009), Clin. Chim. Acta, 400, 37-41.
[Chi 2008] Chi, M.C.; Ong, P.L.; Hsu, W.H.; Chen, Y.H.; Huang, H.B.; Lin, L.L. Role of the invariant Asn345 and Asn435 residues in a leucine aminopeptidase from Bacillus kaustophilus as evaluated by site-directed mutagenesis (2008), Int. J. Biol. Macromol., 43, 481-487.
[Wu 2008] Wu, G.P.; Cao, M.J.; Chen, Y.; Liu, B.X.; Su, W.J. Leucine aminopeptidase from red sea bream (Pagrus major) skeletal muscle: purification, characterization, cellular location, and tissue distribution (2008), J. Agric. Food Chem., 56, 9653-9660.
[Song 2008] Song, S.M.; Park, J.H.; Kim, J.; Kim, S.I.; Hong, Y.C.; Kong, H.H.; Chung, D.I. Identification and characterization of Paragonimus westermani leucine aminopeptidase (2008), Parasitol. Int., 57, 334-341.
[Lutfullah 2009] Lutfullah, G.; Azhar, N.; Amin, F.; Khan, Z.; Azim, M.K.; Shouqat, K.; Noor, S.; Ali, R. Structural bioinformatics of Vibrio cholerae aminopeptidase A (PepA) monomer (2009), Protein Pept. Lett., 16, 36-45.
[Huang 2009] Huang, H.; Tanaka, H.; Hammock, B.D.; Morisseau, C. Novel and highly sensitive fluorescent assay for leucine aminopeptidases (2009), Anal. Biochem., 391, 11-16.
[Maric 2009] Maric, S.; Donnelly, S.M.; Robinson, M.W.; Skinner-Adams, T.; Trenholme, K.R.; Gardiner, D.L.; Dalton, J.P.; Stack, C.M.; Lowther, J. The M17 leucine aminopeptidase of the malaria parasite Plasmodium falciparum: importance of active site metal ions in the binding of substrates and inhibitors (2009), Biochemistry, 48, 5435-5439.
[Vujcic 2010] Vujcic, Z.; Loncar, N.; Dojnov, B.; Milovanovic, A.; Vujcic, M.; Bozic, N. Characterisation of leucyl aminopeptidase from Solanum tuberosum tuber (2010), Food Chem., 121, 418-423.
[Laslo 2009] Laslo, A.C.; Ganea, E.; Obinger, C. Refolding of hexameric porcine leucine aminopeptidase using a cationic detergent and dextrin-10 as artificial chaperones (2009), J. Biotechnol., 140, 162-168.
[Hatta 2009] Hatta, T.; Tsuji, N.; Miyoshi, T.; Alim, M.A.; Islam, M.K.; Fujisaki, K. Leucine aminopeptidase in the ixodid tick Haemaphysalis longicornis: endogenous expression profiles in midgut (2009), J. Vet. Med. Sci., 71, 589-594.
[Rinaldi 2009] Rinaldi, G.; Morales, M.E.; Alrefaei, Y.N.; Cancela, M.; Castillo, E.; Dalton, J.P.; Tort, J.F.; Brindley, P.J. RNA interference targeting leucine aminopeptidase blocks hatching of Schistosoma mansoni eggs (2009), Mol. Biochem. Parasitol., 167, 118-126.
[Jia 2010] Jia, H.; Nishikawa, Y.; Luo, Y.; Yamagishi, J.; Sugimoto, C.; Xuan, X. Characterization of a leucine aminopeptidase from Toxoplasma gondii (2010), Mol. Biochem. Parasitol., 170, 1-6.
[Lee 2010] Lee, J.Y.; Song, S.M.; Seok, J.W.; Jha, B.K.; Han, E.T.; Song, H.O.; Yu, H.S.; Hong, Y.; Kong, H.H.; Chung, D.I. M17 leucine aminopeptidase of the human malaria parasite Plasmodium vivax (2010), Mol. Biochem. Parasitol., 170, 45-48.
[Hatta 2010] Hatta, T.; Tsuji, N.; Miyoshi, T.; Islam, M.K.; Alim, M.A.; Yamaji, K.; Anisuzzaman, K.; Fujisaki, K. Leucine aminopeptidase, HlLAP, from the ixodid tick Haemaphysalis longicornis, plays vital roles in the development of oocytes (2010), Parasitol. Int., 59, 286-289.
[Jia 2009] Jia, H.; Terkawi, M.A.; Aboge, G.O.; Goo, Y.K.; Luo, Y.; Li, Y.; Yamagishi, J.; Nishikawa, Y.; Igarashi, I.; Sugimoto, C.; Fujisaki, K.; Xuan, X. Characterization of a leucine aminopeptidase of Babesia gibsoni (2009), Parasitology, 136, 945-952.
[Fowler 2009] Fowler, J.H.; Narvaez-Vasquez, J.; Aromdee, D.N.; Pautot, V.; Holzer, F.M.; Walling, L.L. Leucine aminopeptidase regulates defense and wound signaling in tomato downstream of jasmonic acid (2009), Plant Cell, 21, 1239-1251.
[Lin 2010] Lin, S.; Chen, L.; Wen, C.; Chu, W. Extracellular leucine aminopeptidase produced by Aspergillus oryzae LL1 and LL2 (2010), Afr. J. Microbiol. Res., 4, 158-168.
[Yoon 2011] Yoon, H.Y.; Shim, S.H.; Baek, L.J.; Hong, J.I. Small-molecule probe using dual signals to monitor leucine aminopeptidase activity (2011), Bioorg. Med. Chem. Lett., 21, 2403-2405.
[Cadavid-Restrepo 2011] Cadavid-Restrepo, G.; Gastardelo, T.; Faudry, E.; De Almeida, H.; Bastos, I.; Negreiros, R.; Lima, M.; Assump?ß?£o, T.; Almeida, K.; Ragno, M.; Ebel, C.; Ribeiro, B.; Felix, C.; Santana, J. The major leucyl aminopeptidase of Trypanosoma cruzi (LAPTc) assembles into a homohexamer and belongs to the M17 family of metallopeptidases (2011), BMC Biochem., 12, 46.
[Matsushita-Morita 2011] Matsushita-Morita, M.; Tada, S.; Suzuki, S.; Hattori, R.; Marui, J.; Furukawa, I.; Yamagata, Y.; Amano, H.; Ishida, H.; Takeuchi, M.; Kashiwagi, Y.; Kusumoto, K. Overexpression and characterization of an extracellular leucine aminopeptidase from Aspergillus oryzae (2011), Curr. Microbiol., 62, 557-564.
[Premarathne 2010] Premarathne, A.A.; Leung, D.W. Characterization of activity of a potential food-grade leucine aminopeptidase from kiwifruit (2010), Enzyme Res., 2010, 517283.
[Ye 2011] Ye, X.; Ng, T. Purification and characterisation of a leucine aminopeptidase from Lactococcus lactis subsp. lactis cultured in skim milk (2011), Int. Dairy J., 21, 501-503.
[Georgiadou 2010] Georgiadou, D.; Hearn, A.; Evnouchidou, I.; Chroni, A.; Leondiadis, L.; York, I.A.; Rock, K.L.; Stratikos, E. Placental leucine aminopeptidase efficiently generates mature antigenic peptides in vitro but in patterns distinct from endoplasmic reticulum aminopeptidase 1 (2010), J. Immunol., 185, 1584-1592.
[Kang 2011] Kang, J.; Ju, H.; Sohn, W.; Na, B. Molecular cloning and characterization of a M17 leucine aminopeptidase of Cryptosporidium parvum (2011), Parasitology, 138, 682-690.
[Boulila-Zoghlami 2011] Boulila-Zoghlami, L.; Gallusci, P.; Holzer, F.M.; Basset, G.J.; Djebali, W.; Chaibi, W.; Walling, L.L.; Brouquisse, R. Up-regulation of leucine aminopeptidase-A in cadmium-treated tomato roots (2011), Planta, 234, 857-863.
[Chen 2011] Chen, S.; Cao, M.; Su, W.; Wu, G. Purification and characterization of a novel leucine aminopeptidase from the earthworm Eisenia foetida (2011), Process Biochem., 46, 1641-1648.
[Maggioli 2011] Maggioli, G.; Acosta, D.; Silveira, F.; Rossi, S.; Giacaman, S.; Basika, T.; Gayo, V.; Rosadilla, D.; Roche, L.; Tort, J.; Carmona, C. The recombinant gut-associated M17 leucine aminopeptidase in combination with different adjuvants confers a high level of protection against Fasciola hepatica infection in sheep (2011), Vaccine, 29, 9057-9063.
[Dura 2005] Dura, M.A.; Receveur-Brechot, V.; Andrieu, J.P.; Ebel, C.; Schoehn, G.; Roussel, A.; Franzetti, B. Characterization of a TET-like aminopeptidase complex from the hyperthermophilic archaeon Pyrococcus horikoshii (2005), Biochemistry, 44, 3477-3486.
[Slutskaya 2012] Slutskaya, E.S.; Bezsudnova, E.Y.; Mardanov, A.V.; Gumerov, V.M.; Rakitina, T.V.; Popov, V.O.; Lipkin, V.M. Characterization of a novel M42 aminopeptidase from crenarchaeon Desulfurococcus kamchatkensis (2012), Dokl. Biochem. Biophys., 442, 30-32.
[Duprez 2014] Duprez, K.; Scranton, M.A.; Walling, L.L.; Fan, L. Structure of tomato wound-induced leucine aminopeptidase sheds light on substrate specificity (2014), Acta Crystallogr. Sect. D, 70, 1649-1658.
[Modak 2013] Modak, J.K.; Roujeinikova, A. Cloning, purification and preliminary crystallographic analysis of the Helicobacter pylori leucyl aminopeptidase-bestatin complex (2013), Acta Crystallogr. Sect. F, 69, 1011-1014.
[Carroll 2013] Carroll, R.K.; Veillard, F.; Gagne, D.T.; Lindenmuth, J.M.; Poreba, M.; Drag, M.; Potempa, J.; Shaw, L.N. The Staphylococcus aureus leucine aminopeptidase is localized to the bacterial cytosol and demonstrates a broad substrate range that extends beyond leucine (2013), Biol. Chem., 394, 791-803.
[Liew 2013] Liew, S.M.; Tay, S.T.; Puthucheary, S.D. Enzymatic and molecular characterisation of leucine aminopeptidase of Burkholderia pseudomallei (2013), BMC Microbiol., 13, 110.
[Changklungmoa 2012] Changklungmoa, N.; Chaithirayanon, K.; Kueakhai, P.; Meemon, K.; Riengrojpitak, S.; Sobhon, P. Molecular cloning and characterization of leucine aminopeptidase from Fasciola gigantica (2012), Exp. Parasitol., 131, 283-291.
[Scranton 2012] Scranton, M.A.; Yee, A.; Park, S.Y.; Walling, L.L. Plant leucine aminopeptidases moonlight as molecular chaperones to alleviate stress-induced damage (2012), J. Biol. Chem., 287, 18408-18417.
[Kim 2013] Kim, J.K.; Natarajan, S.; Park, H.; Huynh, K.H.; Lee, S.H.; Kim, J.G.; Ahn, Y.J.; Kang, L.W. Crystal structure of XoLAP, a leucine aminopeptidase, from Xanthomonas oryzae pv. oryzae (2013), J. Microbiol., 51, 627-632.
[Hernandez-Moreno 2015] Hernandez-Moreno, A.; Perdomo-Abundez, F.; Perez-Medina Martinez, V.; Luna-Barcenas, G.; Villasenor-Ortega, F.; Perez, N.; Lopez-Morales, C.; Flores-Ortiz, L.; Medina-Rivero, E. Structural and functional characterization of a recombinant leucine aminopeptidase (2015), J. Mol. Catal. B, 113, 39-46.
[Carroll 2012] Carroll, R.K.; Robison, T.M.; Rivera, F.E.; Davenport, J.E.; Jonsson, I.M.; Florczyk, D.; Tarkowski, A.; Potempa, J.; Koziel, J.; Shaw, L.N. Identification of an intracellular M17 family leucine aminopeptidase that is required for virulence in Staphylococcus aureus (2012), Microbes Infect., 14, 989-999.
[Kang 2012] Kang, J.; Ju, H.; Ju, J.; Sohn, W.; Kim, T.; Bahk, Y.; Hong, S.; Na, B. Comparative biochemical and functional properties of two leucine aminopeptidases of Clonorchis sinensis (2012), Mol. Biochem. Parasitol., 182, 17-26.
[Deng 2012] Deng, C.; Sun, J.; Li, X.; Wang, L.; Hu, X.; Wang, X.; Chen, W.; Lv, X.; Liang, C.; Li, W.; Huang, Y.; Li, R.; Wu, Z.; Yu, X.; Xu, J. Molecular identification and characterization of leucine aminopeptidase 2, an excretory-secretory product of Clonorchis sinensis (2012), Mol. Biol. Rep., 39, 9817-9826.
[Jarocki 2015] Jarocki, V.M.; Santos, J.; Tacchi, J.L.; Raymond, B.B.; Deutscher, A.T.; Jenkins, C.; Padula, M.P.; Djordjevic, S.P. MHJ_0461 is a multifunctional leucine aminopeptidase on the surface of Mycoplasma hyopneumoniae (2015), Open biology, 5, 140175.
[Ratnayake 2003] Ratnayake, S.; Selvarkumar, P.; Hayashi, K. A putative proline iminopeptidase of Thermotoga maritima is a leucine aminopeptidase with lysine-p-nitroanilide hydrolyzing activity (2003), Enzyme Microb. Technol., 32, 414-421 .
[Huang 2015] Huang, W.Q.; Zhong, L.F.; Meng, Z.Z.; You, Z.J.; Li, J.Z.; Luo, X.C. The structure and enzyme characteristics of a recombinant leucine aminopeptidase rLap1 from Aspergillus sojae and its application in debittering (2015), Appl. Biochem. Biotechnol., 177, 190-206 .
[Park 2014] Park, H.; Shim, J.S.; Kim, B.S.; Jung, H.J.; Huh, T.L.; Kwon, H.J. Purpurin inhibits adipocyte-derived leucine aminopeptidase and angiogenesis in a zebrafish model (2014), Biochem. Biophys. Res. Commun., 450, 561-567 .
[Rout 2016] Rout, S.; Mahapatra, R.K. In silico screening of novel inhibitors of M17 leucine amino peptidase (LAP) of Plasmodium vivax as therapeutic candidate (2016), Biomed. Pharmacother., 82, 192-201 .
[Zhang 2018a] Zhang, H.; Wang, H.; Liu, R.; Wang, L.; Song, L. Cloning and characterization of a leucine aminopeptidase from Pseudoalteromonas telluritireducens DSM 16098, a strain isolated from hydrothermal vents fluid (2018), Deep-Sea Res. Part I: Oceanogr. Res. Pap., 138, 114-121 .
[Wu 2019] Wu, H.; Jiang, W.; Li, B.; Yang, H.; Zhao, X.; Zhang, H.; Wang, S.; Peng, L.; Wang, L.; Wang, X.; Dai, G.; Fang, C. A new method to evaluate the enzyme-suppressing activity of a leucine aminopeptidase 3 inhibitor (2019), Drug Discov. Ther., 13, 17-21 .
[Zhao 2018] Zhao, T.; Zhang, Y.; Wu, H.; Wang, D.; Chen, Y.; Zhu, M.-J.; Ma, L.Z. Extracellular aminopeptidase modulates biofilm development of Pseudomonas aeruginosa by affecting matrix exopolysaccharide and bacterial cell death (2018), Environ. Microbiol. Rep., 10, 583-593 .
[Zhang 2018b] Zhang, S.; Cai, X.; Luo, X.; Wang, S.; Guo, A.; Hou, J.; Wu, R. Molecular cloning and characterization of leucine aminopeptidase gene from Taenia pisiformis (2018), Exp. Parasitol., 186, 1-9 .
[Nguyen Le Minh 2016] Nguyen Le Minh, P.; Nadal, M.; Charlier, D. The trigger enzyme PepA (aminopeptidase A) of Escherichia coli, a transcriptional repressor that generates positive supercoiling (2016), FEBS Lett., 590, 1816-1825 .
[Wu 2018] Wu, M.; Yan, M.; Xu, J.; Liang, Y.; Gu, X.; Xie, Y.; Jing, B.; Lai, W.; Peng, X.; Yang, G. Expression, tissue localization and serodiagnostic potential of Echinococcus granulosus leucine aminopeptidase (2018), Int. J. Mol. Sci., 19, 1063-1075 .
[Xi 2015] Xi, H.; Tian, Y.; Zhou, N.; Zhou, Z.; Shen, W. Characterization of an N-glycosylated Bacillus subtilis leucine aminopeptidase expressed in Pichia pastoris (2015), J. Basic Microbiol., 55, 236-246 .
[Fang 2019] Fang, C.; Zhang, J.; Yang, H.; Peng, L.; Wang, K.; Wang, Y.; Zhao, X.; Liu, H.; Dou, C.; Shi, L.; Zhao, C.; Liang, S.; Li, D.; Wang, X. Leucine aminopeptidase 3 promotes migration and invasion of breast cancer cells through upregulation of fascin and matrix metalloproteinases-2/9 expression (2019), J. Cell. Biochem., 120, 3611-3620 .
[Maggioli 2018] Maggioli, G.; Rinaldi, G.; Giaudrone, I.; Berasain, P.; Tort, J.F.; Brindley, P.J.; Carmona, C. Expression, purification and characterization of two leucine aminopeptidases of the blood fluke, Schistosoma mansoni (2018), Mol. Biochem. Parasitol., 219, 17-23 .
[Timm 2017] Timm, J.; Valente, M.; Garcixada-Caballero, D.; Wilson, K.; Gonzalez-Pacanowska, D. Structural characterization of acidic M17 leucine aminopeptidases from the TriTryps and evaluation of their role in nutrient starvation in Trypanosoma brucei (2017), mSphere, 2, e00226-17 .
[Laurinyecz 2019] Laurinyecz, B.; Vedelek, V.; Kovacs, A.L.; Szilasi, K.; Lipinszki, Z.; Slezak, C.; Darula, Z.; Juhasz, G.; Sinka, R. Sperm-leucylaminopeptidases are required for male fertility as structural components of mitochondrial paracrystalline material in Drosophila melanogaster sperm (2019), PLoS Genet., 15, e1007987 .
[Lee 2015] Lee, Y.R.; Na, B.K.; Moon, E.K.; Song, S.M.; Joo, S.Y.; Kong, H.H.; Goo, Y.K.; Chung, D.I.; Hong, Y. Essential role for an M17 leucine aminopeptidase in encystation of Acanthamoeba castellanii (2015), PLoS ONE, 10, e0129884 .
[Pena-Diaz 2017] Pena-Diaz, P.; Vancova, M.; Resl, C.; Field, M.C.; Lukes, J. A leucine aminopeptidase is involved in kinetoplast DNA segregation in Trypanosoma brucei (2017), PLoS Pathog., 13, e1006310 .
[Valencia 2014] Valencia, J.W.; de Sa, M.F.; Jimenez, A.V. Activity of leucine aminopeptidase of Telchin licus licus an important insect pest of sugarcane (2014), Protein Pept. Lett., 21, 535-541 .
[Shevchenko 2016] Shevchenko, K.; Dulov, S.; Andreeva, L.; Nagaev, I.; Shevchenko, V.; Radilov, A.; Myasoedov, N. Stability of His-Phe-Arg-Trp-Pro-Gly-Pro to leucine aminopeptidase, carboxypeptidase Y, and rat nasal mucus, blood, and plasma (2016), Russ. J. Bioorg. Chem., 42, 153-161 .